Airway Smooth Muscle Cell module
AsthmaMap. Organism: Homo sapiens.

Influences (the arrows give direction, not sign):
- Mast cell chemotaxis [Airway smooth muscle cell:extracellular] -> TGFB2; TGFB1; TGFB3 [Airway smooth muscle cell:extracellular]
- TGFB2; TGFB1; TGFB3 [Airway smooth muscle cell:extracellular] -> SERPINE1 [Airway smooth muscle cell:extracellular]
- TGFB2; TGFB1; TGFB3 [Airway smooth muscle cell:extracellular] -> TGFBR1 [Airway smooth muscle cell:membrane]
- TGFB2; TGFB1; TGFB3 [Airway smooth muscle cell:extracellular] -> TGFBR2 [Airway smooth muscle cell:membrane]
- SERPINE1 [Airway smooth muscle cell:extracellular] -> PLAU [Airway smooth muscle cell:extracellular]
- PLAU [Airway smooth muscle cell:extracellular] -> PLG [Airway smooth muscle cell:extracellular]
- PLG [Airway smooth muscle cell:extracellular] -> TGFB2; TGFB1; TGFB3 [Airway smooth muscle cell:extracellular]
- TGFBR2 [Airway smooth muscle cell:membrane] -> Extracellular matrix-regulated proliferation of airway smooth muscle cells in asthma [Airway smooth muscle cell:cytosol]
- TGFBR2 [Airway smooth muscle cell:membrane] -> Hypertrophy of asthmatic airway smooth muscle cells [Airway smooth muscle cell:cytosol]
- TGFBR2 [Airway smooth muscle cell:membrane] -> MAPK-independent proliferation of normal and asthmatic smooth muscle cells [Airway smooth muscle cell:cytosol]
- TGFBR2 [Airway smooth muscle cell:membrane] -> MAPK-mediated proliferation of normal and asthmatic smooth muscle cells [Airway smooth muscle cell:cytosol]
- TGFBR2 [Airway smooth muscle cell:membrane] -> TGFBR1 [Airway smooth muscle cell:membrane]
- LTBP1 [Airway smooth muscle cell:extracellular] -> TGFB2; TGFB1; TGFB3 [Airway smooth muscle cell:extracellular]
- TPSAB1; TPSB2;TPSD1; TPSG1 [Airway smooth muscle cell:extracellular] -> F2RL1 [Airway smooth muscle cell:membrane]
- TPSAB1; TPSB2;TPSD1; TPSG1 [Airway smooth muscle cell:extracellular] -> TGFB2; TGFB1; TGFB3 [Airway smooth muscle cell:extracellular]
- F2RL1 [Airway smooth muscle cell:membrane] -> GNAI1;GNAI2; GNAO1;GNAI3; GNAZ [Airway smooth muscle cell:cytosol]
- GNAI1;GNAI2; GNAO1;GNAI3; GNAZ [Airway smooth muscle cell:cytosol] -> ADCY1;ADCY2;ADCY3;ADCY4; ADCY5;ADCY6;ADCY7; ADCY8;ADCY9 [Airway smooth muscle cell:cytosol]
- GNAI1;GNAI2; GNAO1;GNAI3; GNAZ [Airway smooth muscle cell:cytosol] -> GNG10;GNG13;GNG4;GNG2; GNGT1;GNG12;GNB3;GNG3; GNG5;GNB1;GNGT2;GNB5;GNB2; GNG7;GNB4;GNG11;GNG8 [Airway smooth muscle cell:cytosol]
- GNAI1;GNAI2; GNAO1;GNAI3; GNAZ [Airway smooth muscle cell:cytosol] -> G-Proteins mediated regulation MAPK-ERK signaling [Airway smooth muscle cell:cytosol]
- ADCY1;ADCY2;ADCY3;ADCY4; ADCY5;ADCY6;ADCY7; ADCY8;ADCY9 [Airway smooth muscle cell:cytosol] -> Cyclic AMP [Airway smooth muscle cell:cytosol]
- ADCY1;ADCY2;ADCY3;ADCY4; ADCY5;ADCY6;ADCY7; ADCY8;ADCY9 [Airway smooth muscle cell:cytosol] -> Pyrophosphate [Airway smooth muscle cell:cytosol]
- Cyclic AMP [Airway smooth muscle cell:cytosol] -> PRKAR1A;PRKAR1B; PRKAR2A;PRKAR2B [Airway smooth muscle cell:cytosol]
- PRKAR1A;PRKAR1B; PRKAR2A;PRKAR2B [Airway smooth muscle cell:cytosol] -> PRKACA; PRKACB; PRKACG [Airway smooth muscle cell:cytosol]
- PRKACA; PRKACB; PRKACG [Airway smooth muscle cell:cytosol] -> CREB1 [Airway smooth muscle cell:nucleus]
- CREB1 [Airway smooth muscle cell:nucleus] -> PTGS2 [Airway smooth muscle cell:cytosol]
- CREB1 [Airway smooth muscle cell:nucleus] -> PTGES [Airway smooth muscle cell:cytosol]
- PTGS2 [Airway smooth muscle cell:cytosol] -> Electron acceptor [Airway smooth muscle cell:cytosol]
- PTGS2 [Airway smooth muscle cell:cytosol] -> Prostaglandin G2 [Airway smooth muscle cell:cytosol]
- PTGS2 [Airway smooth muscle cell:cytosol] -> Prostaglandin H2 [Airway smooth muscle cell:cytosol]
- Prostaglandin G2 [Airway smooth muscle cell:cytosol] -> Electron acceptor [Airway smooth muscle cell:cytosol]
- Prostaglandin G2 [Airway smooth muscle cell:cytosol] -> Prostaglandin H2 [Airway smooth muscle cell:cytosol]
- Prostaglandin H2 [Airway smooth muscle cell:cytosol] -> Prostaglandin E2 [Airway smooth muscle cell:cytosol]
- Prostaglandin E2 [Airway smooth muscle cell:cytosol] -> Prostaglandin E2 [Airway smooth muscle cell:cytosol]
- PTGES [Airway smooth muscle cell:cytosol] -> Prostaglandin E2 [Airway smooth muscle cell:cytosol]
- GNG10;GNG13;GNG4;GNG2; GNGT1;GNG12;GNB3;GNG3; GNG5;GNB1;GNGT2;GNB5;GNB2; GNG7;GNB4;GNG11;GNG8 [Airway smooth muscle cell:cytosol] -> PLCB1;PLCB2; PLCB3;PLCB4 [Airway smooth muscle cell:cytosol]
- GNG10;GNG13;GNG4;GNG2; GNGT1;GNG12;GNB3;GNG3; GNG5;GNB1;GNGT2;GNB5;GNB2; GNG7;GNB4;GNG11;GNG8 [Airway smooth muscle cell:cytosol] -> PIK3CB [Airway smooth muscle cell:cytosol]
- GNG10;GNG13;GNG4;GNG2; GNGT1;GNG12;GNB3;GNG3; GNG5;GNB1;GNGT2;GNB5;GNB2; GNG7;GNB4;GNG11;GNG8 [Airway smooth muscle cell:cytosol] -> PIK3CG [Airway smooth muscle cell:cytosol]
- PLCB1;PLCB2; PLCB3;PLCB4 [Airway smooth muscle cell:cytosol] -> 1,2-Diacyglycerol [Airway smooth muscle cell:cytosol]
- PLCB1;PLCB2; PLCB3;PLCB4 [Airway smooth muscle cell:cytosol] -> IP3 [Airway smooth muscle cell:cytosol]
- 1,2-Diacyglycerol [Airway smooth muscle cell:cytosol] -> PRKCA [Airway smooth muscle cell:cytosol]
- 1,2-Diacyglycerol [Airway smooth muscle cell:cytosol] -> PRKCE [Airway smooth muscle cell:cytosol]
- PRKCA [Airway smooth muscle cell:cytosol] -> CHUK [Airway smooth muscle cell:cytosol]
- PRKCA [Airway smooth muscle cell:cytosol] -> IKBKB [Airway smooth muscle cell:cytosol]
- PRKCA [Airway smooth muscle cell:cytosol] -> RAF1 [Airway smooth muscle cell:cytosol]
- CHUK [Airway smooth muscle cell:cytosol] -> NFKBIB; NFKBIE; NFKBIA [Airway smooth muscle cell:cytosol]
- CHUK [Airway smooth muscle cell:cytosol] -> IKBKB [Airway smooth muscle cell:cytosol]
- NFKBIB; NFKBIE; NFKBIA [Airway smooth muscle cell:cytosol] -> NFKB1;RELA [Airway smooth muscle cell:nucleus]
- NFKB1;RELA [Airway smooth muscle cell:nucleus] -> CSF2 [Airway smooth muscle cell:cytosol]
- NFKB1;RELA [Airway smooth muscle cell:nucleus] -> ICAM1 [Airway smooth muscle cell:cytosol]
- NFKB1;RELA [Airway smooth muscle cell:nucleus] -> IL6 [Airway smooth muscle cell:cytosol]
- NFKB1;RELA [Airway smooth muscle cell:nucleus] -> CXCL8 [Airway smooth muscle cell:cytosol]
- NFKB1;RELA [Airway smooth muscle cell:nucleus] -> MMP9 [Airway smooth muscle cell:cytosol]
- NFKB1;RELA [Airway smooth muscle cell:nucleus] -> TNF [Airway smooth muscle cell:cytosol]
- NFKB1;RELA [Airway smooth muscle cell:nucleus] -> VCAM1 [Airway smooth muscle cell:cytosol]
- NFKB1;RELA [Airway smooth muscle cell:nucleus] -> NOS2 [Airway smooth muscle cell:cytosol]
- NFKB1;RELA [Airway smooth muscle cell:nucleus] -> RHOA [Airway smooth muscle cell:nucleus]
- NFKB1;RELA [Airway smooth muscle cell:nucleus] -> TGFB2; TGFB1; TGFB3 [Airway smooth muscle cell:extracellular]
- CSF2 [Airway smooth muscle cell:cytosol] -> GM-CSF signaling [Airway smooth muscle cell:cytosol]
- GM-CSF signaling [Airway smooth muscle cell:cytosol] -> Inflammatory response [Airway smooth muscle cell:cytosol]
- ICAM1 [Airway smooth muscle cell:cytosol] -> Leukocyte chemotaxis [Airway smooth muscle cell:cytosol]
- Leukocyte chemotaxis [Airway smooth muscle cell:cytosol] -> Cell adhesion [Airway smooth muscle cell:cytosol]
- IL6 [Airway smooth muscle cell:cytosol] -> IL-6 signaling [Airway smooth muscle cell:cytosol]
- IL-6 signaling [Airway smooth muscle cell:cytosol] -> Inflammatory response [Airway smooth muscle cell:cytosol]
- CXCL8 [Airway smooth muscle cell:cytosol] -> Inhibitory action of lipoxins on IL-8 and Leukotriene B4-induced neutrophil migration [Airway smooth muscle cell:cytosol]
- Inhibitory action of lipoxins on IL-8 and Leukotriene B4-induced neutrophil migration [Airway smooth muscle cell:cytosol] -> Inflammatory response [Airway smooth muscle cell:cytosol]
- TNF [Airway smooth muscle cell:cytosol] -> Inhibitory action of Lipoxins on pro-inflammatory TNF-alpha signaling [Airway smooth muscle cell:cytosol]
- Inhibitory action of Lipoxins on pro-inflammatory TNF-alpha signaling [Airway smooth muscle cell:cytosol] -> Inflammatory response [Airway smooth muscle cell:cytosol]
- VCAM1 [Airway smooth muscle cell:cytosol] -> Leukocyte chemotaxis [Airway smooth muscle cell:cytosol]
- NOS2 [Airway smooth muscle cell:cytosol] -> Nitric Oxide synthesis [Airway smooth muscle cell:cytosol]
- RHOA [Airway smooth muscle cell:nucleus] -> RhoA-dependent regulation of normal and asthmatic smooth muscle contraction [Airway smooth muscle cell:cytosol]
- RhoA-dependent regulation of normal and asthmatic smooth muscle contraction [Airway smooth muscle cell:cytosol] -> Contraction [Airway smooth muscle cell:cytosol]
- Contraction [Airway smooth muscle cell:cytosol] -> Hypersensitivity [Airway smooth muscle cell:cytosol]
- IKBKB [Airway smooth muscle cell:cytosol] -> NFKBIB; NFKBIE; NFKBIA [Airway smooth muscle cell:cytosol]
- RAF1 [Airway smooth muscle cell:cytosol] -> MAP2K1 [Airway smooth muscle cell:cytosol]
- RAF1 [Airway smooth muscle cell:cytosol] -> MAP2K2 [Airway smooth muscle cell:cytosol]
- MAP2K1 [Airway smooth muscle cell:cytosol] -> MAPK3 [Airway smooth muscle cell:cytosol]
- MAP2K1 [Airway smooth muscle cell:cytosol] -> MAPK1 [Airway smooth muscle cell:cytosol]
- MAP2K1 [Airway smooth muscle cell:cytosol] -> MAPK1;MAPK3 [Airway smooth muscle cell:nucleus]
- MAPK3 [Airway smooth muscle cell:cytosol] -> FOS;ATF2;FOSB; JUN;FOSL1;JUND; FOSL2;JUNB [Airway smooth muscle cell:nucleus]
- MAPK3 [Airway smooth muscle cell:cytosol] -> PLA2G4A; PLA2G4C [Airway smooth muscle cell:cytosol]
- FOS;ATF2;FOSB; JUN;FOSL1;JUND; FOSL2;JUNB [Airway smooth muscle cell:nucleus] -> CSF2 [Airway smooth muscle cell:cytosol]
- FOS;ATF2;FOSB; JUN;FOSL1;JUND; FOSL2;JUNB [Airway smooth muscle cell:nucleus] -> IL6 [Airway smooth muscle cell:cytosol]
- FOS;ATF2;FOSB; JUN;FOSL1;JUND; FOSL2;JUNB [Airway smooth muscle cell:nucleus] -> CXCL8 [Airway smooth muscle cell:cytosol]
- FOS;ATF2;FOSB; JUN;FOSL1;JUND; FOSL2;JUNB [Airway smooth muscle cell:nucleus] -> MMP1 [Airway smooth muscle cell:cytosol]
- FOS;ATF2;FOSB; JUN;FOSL1;JUND; FOSL2;JUNB [Airway smooth muscle cell:nucleus] -> MMP13 [Airway smooth muscle cell:cytosol]
- FOS;ATF2;FOSB; JUN;FOSL1;JUND; FOSL2;JUNB [Airway smooth muscle cell:nucleus] -> MMP9 [Airway smooth muscle cell:cytosol]
- FOS;ATF2;FOSB; JUN;FOSL1;JUND; FOSL2;JUNB [Airway smooth muscle cell:nucleus] -> MMP3 [Airway smooth muscle cell:cytosol]
- FOS;ATF2;FOSB; JUN;FOSL1;JUND; FOSL2;JUNB [Airway smooth muscle cell:nucleus] -> TNF [Airway smooth muscle cell:cytosol]
- FOS;ATF2;FOSB; JUN;FOSL1;JUND; FOSL2;JUNB [Airway smooth muscle cell:nucleus] -> F3 [Airway smooth muscle cell:cytosol]
- FOS;ATF2;FOSB; JUN;FOSL1;JUND; FOSL2;JUNB [Airway smooth muscle cell:nucleus] -> NOS3 [Airway smooth muscle cell:cytosol]
- FOS;ATF2;FOSB; JUN;FOSL1;JUND; FOSL2;JUNB [Airway smooth muscle cell:nucleus] -> TGFB2; TGFB1; TGFB3 [Airway smooth muscle cell:extracellular]
- FOS;ATF2;FOSB; JUN;FOSL1;JUND; FOSL2;JUNB [Airway smooth muscle cell:nucleus] -> EGR1 [Airway smooth muscle cell:cytosol]
- F3 [Airway smooth muscle cell:cytosol] -> Blood coagulation [Airway smooth muscle cell:cytosol]
- NOS3 [Airway smooth muscle cell:cytosol] -> Nitric Oxide synthesis [Airway smooth muscle cell:cytosol]
- EGR1 [Airway smooth muscle cell:cytosol] -> TGFB2; TGFB1; TGFB3 [Airway smooth muscle cell:extracellular]
- PLA2G4A; PLA2G4C [Airway smooth muscle cell:cytosol] -> Prostaglandin synthesis [Airway smooth muscle cell:cytosol]
- MAPK1 [Airway smooth muscle cell:cytosol] -> FOS;ATF2;FOSB; JUN;FOSL1;JUND; FOSL2;JUNB [Airway smooth muscle cell:nucleus]
- MAPK1 [Airway smooth muscle cell:cytosol] -> PLA2G4A; PLA2G4C [Airway smooth muscle cell:cytosol]
- MAPK1;MAPK3 [Airway smooth muscle cell:nucleus] -> Cell proliferation [Airway smooth muscle cell:cytosol]
- MAPK1;MAPK3 [Airway smooth muscle cell:nucleus] -> Inflammatory response [Airway smooth muscle cell:cytosol]
- MAPK1;MAPK3 [Airway smooth muscle cell:nucleus] -> FOS;ATF2;FOSB; JUN;FOSL1;JUND; FOSL2;JUNB [Airway smooth muscle cell:nucleus]
- MAP2K2 [Airway smooth muscle cell:cytosol] -> MAPK3 [Airway smooth muscle cell:cytosol]
- MAP2K2 [Airway smooth muscle cell:cytosol] -> MAPK1 [Airway smooth muscle cell:cytosol]
- MAP2K2 [Airway smooth muscle cell:cytosol] -> MAPK1;MAPK3 [Airway smooth muscle cell:nucleus]
- PRKCE [Airway smooth muscle cell:cytosol] -> RAF1 [Airway smooth muscle cell:cytosol]
- IP3 [Airway smooth muscle cell:cytosol] -> ITPR1;ITPR2; ITPR3 [Airway smooth muscle cell:endoplasmic reticulum]
- ITPR1;ITPR2; ITPR3 [Airway smooth muscle cell:endoplasmic reticulum] -> Ca('2+) [Airway smooth muscle cell:cytosol]
- Ca('2+) [Airway smooth muscle cell:cytosol] -> PPP3CA; PPP3CB; PPP3CC [Airway smooth muscle cell:cytosol]
- Ca('2+) [Airway smooth muscle cell:cytosol] -> PPP3R1; PPP3R2 [Airway smooth muscle cell:cytosol]
- Ca('2+) [Airway smooth muscle cell:cytosol] -> CALM1; CALM2; CALM3 [Airway smooth muscle cell:cytosol]
- Ca('2+) [Airway smooth muscle cell:cytosol] -> PRKCA [Airway smooth muscle cell:cytosol]
- Ca('2+) [Airway smooth muscle cell:cytosol] -> PLA2G4A; PLA2G4C [Airway smooth muscle cell:cytosol]
- Ca('2+) [Airway smooth muscle cell:cytosol] -> Calcium signaling [Airway smooth muscle cell:cytosol]
- PPP3CA; PPP3CB; PPP3CC [Airway smooth muscle cell:cytosol] -> NFATC1 [Airway smooth muscle cell:nucleus]
- PPP3R1; PPP3R2 [Airway smooth muscle cell:cytosol] -> PPP3CA; PPP3CB; PPP3CC [Airway smooth muscle cell:cytosol]
- CALM1; CALM2; CALM3 [Airway smooth muscle cell:cytosol] -> PPP3CA; PPP3CB; PPP3CC [Airway smooth muscle cell:cytosol]
- CALM1; CALM2; CALM3 [Airway smooth muscle cell:cytosol] -> NOS3 [Airway smooth muscle cell:cytosol]
- CALM1; CALM2; CALM3 [Airway smooth muscle cell:cytosol] -> NOS2 [Airway smooth muscle cell:cytosol]
- PIK3CB [Airway smooth muscle cell:cytosol] -> PtdIns(3,4,5)P3 [Airway smooth muscle cell:cytosol]
- PtdIns(3,4,5)P3 [Airway smooth muscle cell:cytosol] -> AKT1;AKT2;AKT3 [Airway smooth muscle cell:cytosol]
- AKT1;AKT2;AKT3 [Airway smooth muscle cell:cytosol] -> MAPK1;MAPK3 [Airway smooth muscle cell:nucleus]
- PIK3CG [Airway smooth muscle cell:cytosol] -> PtdIns(3,4,5)P3 [Airway smooth muscle cell:cytosol]
- G-Proteins mediated regulation MAPK-ERK signaling [Airway smooth muscle cell:cytosol] -> MAPK1;MAPK3 [Airway smooth muscle cell:nucleus]
- CSF2 [Airway smooth muscle cell:extracellular] -> TGFBR1 [Airway smooth muscle cell:membrane]
- CSF2 [Airway smooth muscle cell:extracellular] -> TGFBR2 [Airway smooth muscle cell:membrane]
- CSF2 [Airway smooth muscle cell:extracellular] -> TGFBR3 [Airway smooth muscle cell:membrane]
- TGFBR3 [Airway smooth muscle cell:membrane] -> TGFB2; TGFB1; TGFB3 [Airway smooth muscle cell:extracellular]
- Histamine [Airway smooth muscle cell:extracellular] -> HRH1 [Airway smooth muscle cell:membrane]
- HRH1 [Airway smooth muscle cell:membrane] -> GPCRs in the regulation of smooth muscle tone [Airway smooth muscle cell:extracellular]
- HRH1 [Airway smooth muscle cell:membrane] -> GNA11; GNAQ [Airway smooth muscle cell:cytosol]
- HRH1 [Airway smooth muscle cell:membrane] -> GNG10;GNG13;GNG4;GNG2; GNGT1;GNG12;GNB3;GNG3; GNG5;GNB1;GNGT2;GNB5;GNB2; GNG7;GNB4;GNG11;GNG8 [Airway smooth muscle cell:cytosol]
- HRH1 [Airway smooth muscle cell:membrane] -> MAPK10; MAPK8; MAPK9 [Airway smooth muscle cell:cytosol]
- HRH1 [Airway smooth muscle cell:membrane] -> MAPK11; MAPK12; MAPK13;MAPK14 [Airway smooth muscle cell:cytosol]
- HRH1 [Airway smooth muscle cell:membrane] -> Calcium-dependent regulation of normal and asthmatic smooth muscle contraction [Airway smooth muscle cell:cytosol]
- GNA11; GNAQ [Airway smooth muscle cell:cytosol] -> GNG10;GNG13;GNG4;GNG2; GNGT1;GNG12;GNB3;GNG3; GNG5;GNB1;GNGT2;GNB5;GNB2; GNG7;GNB4;GNG11;GNG8 [Airway smooth muscle cell:cytosol]
- GNA11; GNAQ [Airway smooth muscle cell:cytosol] -> PLCB1;PLCB2; PLCB3;PLCB4 [Airway smooth muscle cell:cytosol]
- MAPK10; MAPK8; MAPK9 [Airway smooth muscle cell:cytosol] -> FOS;ATF2;FOSB; JUN;FOSL1;JUND; FOSL2;JUNB [Airway smooth muscle cell:nucleus]
- MAPK11; MAPK12; MAPK13;MAPK14 [Airway smooth muscle cell:cytosol] -> FOS;ATF2;FOSB; JUN;FOSL1;JUND; FOSL2;JUNB [Airway smooth muscle cell:nucleus]
- MAPK11; MAPK12; MAPK13;MAPK14 [Airway smooth muscle cell:cytosol] -> PLA2G4A; PLA2G4C [Airway smooth muscle cell:cytosol]
- ELANE [Airway smooth muscle cell:extracellular] -> TLR4 [Airway smooth muscle cell:membrane]
- TLR4 [Airway smooth muscle cell:membrane] -> IRAK1 [Airway smooth muscle cell:cytosol]
- TLR4 [Airway smooth muscle cell:membrane] -> MYD88 [Airway smooth muscle cell:cytosol]
- IRAK1 [Airway smooth muscle cell:cytosol] -> TLR2 and TLR4 singaling pathways [Airway smooth muscle cell:cytosol]
- TLR2 and TLR4 singaling pathways [Airway smooth muscle cell:cytosol] -> NFKBIA [Airway smooth muscle cell:nucleus]
- NFKBIA [Airway smooth muscle cell:nucleus] -> NFKB1;RELA [Airway smooth muscle cell:nucleus]
- MYD88 [Airway smooth muscle cell:cytosol] -> TLR2 and TLR4 singaling pathways [Airway smooth muscle cell:cytosol]
- MYD88 [Airway smooth muscle cell:cytosol] -> IRAK1 [Airway smooth muscle cell:cytosol]
- Prostaglandin E2 [Airway smooth muscle cell:extracellular] -> PTGER2 [Airway smooth muscle cell:membrane]
- Prostaglandin E2 [Airway smooth muscle cell:extracellular] -> PTGER3 [Airway smooth muscle cell:membrane]
- Prostaglandin E2 [Airway smooth muscle cell:extracellular] -> PTGER4 [Airway smooth muscle cell:membrane]
- PTGER2 [Airway smooth muscle cell:membrane] -> GNAS [Airway smooth muscle cell:cytosol]
- GNAS [Airway smooth muscle cell:cytosol] -> ADCY1;ADCY2;ADCY3;ADCY4; ADCY5;ADCY6;ADCY7; ADCY8;ADCY9 [Airway smooth muscle cell:cytosol]
- GNAS [Airway smooth muscle cell:cytosol] -> GNG10;GNG13;GNG4;GNG2; GNGT1;GNG12;GNB3;GNG3; GNG5;GNB1;GNGT2;GNB5;GNB2; GNG7;GNB4;GNG11;GNG8 [Airway smooth muscle cell:cytosol]
- PTGER3 [Airway smooth muscle cell:membrane] -> GNAI1;GNAI2; GNAO1;GNAI3; GNAZ [Airway smooth muscle cell:cytosol]
- PTGER3 [Airway smooth muscle cell:membrane] -> GNAS [Airway smooth muscle cell:cytosol]
- PTGER4 [Airway smooth muscle cell:membrane] -> GNAI1;GNAI2; GNAO1;GNAI3; GNAZ [Airway smooth muscle cell:cytosol]
- PTGER4 [Airway smooth muscle cell:membrane] -> GNAS [Airway smooth muscle cell:cytosol]
- AGT [Airway smooth muscle cell:extracellular] -> AGTR1 [Airway smooth muscle cell:membrane]
- AGTR1 [Airway smooth muscle cell:membrane] -> Angiotensin activation of ERK [Airway smooth muscle cell:cytosol]
- Angiotensin activation of ERK [Airway smooth muscle cell:cytosol] -> Angiotensin signaling via PYK2 [Airway smooth muscle cell:cytosol]
- Angiotensin signaling via PYK2 [Airway smooth muscle cell:cytosol] -> MAP2K1; MAP2K2 [Airway smooth muscle cell:nucleus]
- MAP2K1; MAP2K2 [Airway smooth muscle cell:nucleus] -> MAPK1;MAPK3 [Airway smooth muscle cell:nucleus]
- IL13 [Airway smooth muscle cell:extracellular] -> CD38 [Airway smooth muscle cell:cytosol]
- IL13 [Airway smooth muscle cell:extracellular] -> ATP2A2 [Airway smooth muscle cell:endoplasmic reticulum]
- IL13 [Airway smooth muscle cell:extracellular] -> HRH1 [Airway smooth muscle cell:membrane]
- IL13 [Airway smooth muscle cell:extracellular] -> IL2RG;IL4R; IL13RA1 [Airway smooth muscle cell:membrane]
- IL13 [Airway smooth muscle cell:extracellular] -> MIR133A1; MIR133A2 [Airway smooth muscle cell:nucleus]
- CD38 [Airway smooth muscle cell:cytosol] -> Calcium-dependent regulation of normal and asthmatic smooth muscle contraction [Airway smooth muscle cell:cytosol]
- ATP2A2 [Airway smooth muscle cell:endoplasmic reticulum] -> Calcium-dependent regulation of normal and asthmatic smooth muscle contraction [Airway smooth muscle cell:cytosol]
- IL2RG;IL4R; IL13RA1 [Airway smooth muscle cell:membrane] -> IL-13 signaling via JAK-STAT [Airway smooth muscle cell:cytosol]
- IL2RG;IL4R; IL13RA1 [Airway smooth muscle cell:membrane] -> JAK1 [Airway smooth muscle cell:cytosol]
- IL2RG;IL4R; IL13RA1 [Airway smooth muscle cell:membrane] -> TYK2 [Airway smooth muscle cell:cytosol]
- IL-13 signaling via JAK-STAT [Airway smooth muscle cell:cytosol] -> NFKB1;RELA [Airway smooth muscle cell:nucleus]
- JAK1 [Airway smooth muscle cell:cytosol] -> IRS1 [Airway smooth muscle cell:cytosol]
- JAK1 [Airway smooth muscle cell:cytosol] -> IRS2 [Airway smooth muscle cell:cytosol]
- JAK1 [Airway smooth muscle cell:cytosol] -> STAT1 [Airway smooth muscle cell:nucleus]
- JAK1 [Airway smooth muscle cell:cytosol] -> STAT2 [Airway smooth muscle cell:cytosol]
- JAK1 [Airway smooth muscle cell:cytosol] -> STAT6 [Airway smooth muscle cell:nucleus]
- IRS1 [Airway smooth muscle cell:cytosol] -> PIK3R1; PIK3R2 [Airway smooth muscle cell:cytosol]
- PIK3R1; PIK3R2 [Airway smooth muscle cell:cytosol] -> PIK3CD [Airway smooth muscle cell:cytosol]
- PIK3CD [Airway smooth muscle cell:cytosol] -> Contraction [Airway smooth muscle cell:cytosol]
- IRS2 [Airway smooth muscle cell:cytosol] -> PIK3R1; PIK3R2 [Airway smooth muscle cell:cytosol]
- STAT1 [Airway smooth muscle cell:nucleus] -> IRF1 [Airway smooth muscle cell:nucleus]
- IRF1 [Airway smooth muscle cell:nucleus] -> CD38 [Airway smooth muscle cell:cytosol]
- IRF1 [Airway smooth muscle cell:nucleus] -> IFNB1 [Airway smooth muscle cell:extracellular]
- IFNB1 [Airway smooth muscle cell:extracellular] -> IFNAR1; IFNAR2 [Airway smooth muscle cell:membrane]
- IFNAR1; IFNAR2 [Airway smooth muscle cell:membrane] -> JAK1 [Airway smooth muscle cell:cytosol]
- IFNAR1; IFNAR2 [Airway smooth muscle cell:membrane] -> TYK2 [Airway smooth muscle cell:cytosol]
- TYK2 [Airway smooth muscle cell:cytosol] -> IRS1 [Airway smooth muscle cell:cytosol]
- TYK2 [Airway smooth muscle cell:cytosol] -> IRS2 [Airway smooth muscle cell:cytosol]
- TYK2 [Airway smooth muscle cell:cytosol] -> STAT1 [Airway smooth muscle cell:nucleus]
- TYK2 [Airway smooth muscle cell:cytosol] -> STAT2 [Airway smooth muscle cell:cytosol]
- STAT2 [Airway smooth muscle cell:cytosol] -> IRF1 [Airway smooth muscle cell:nucleus]
- STAT6 [Airway smooth muscle cell:nucleus] -> RHOA [Airway smooth muscle cell:nucleus]
- MIR133A1; MIR133A2 [Airway smooth muscle cell:nucleus] -> RHOA [Airway smooth muscle cell:nucleus]
- IL4 [Airway smooth muscle cell:extracellular] -> IL2RG;IL4R; IL13RA1 [Airway smooth muscle cell:membrane]
- IFNG [Airway smooth muscle cell:extracellular] -> IFNGR1; IFNGR2 [Airway smooth muscle cell:membrane]
- IFNGR1; IFNGR2 [Airway smooth muscle cell:membrane] -> JAK1 [Airway smooth muscle cell:cytosol]
- TNF [Airway smooth muscle cell:extracellular] -> TNF-alpha and IL-1 beta-mediated regulation of contraction and secretion of inflammatory factors in normal and asthmatic smooth muscle [Airway smooth muscle cell:cytosol]
- TNF [Airway smooth muscle cell:extracellular] -> IFNB1 [Airway smooth muscle cell:extracellular]
- TNF [Airway smooth muscle cell:extracellular] -> IRF1 [Airway smooth muscle cell:nucleus]
- ABCC4 [Airway smooth muscle cell:membrane] -> Prostaglandin E2 [Airway smooth muscle cell:cytosol]
- SLCO2A1 [Airway smooth muscle cell:membrane] -> Prostaglandin E2 [Airway smooth muscle cell:cytosol]
- GPCRs in the regulation of smooth muscle tone [Airway smooth muscle cell:cytosol] -> Smooth muscle contraction [Airway smooth muscle cell:extracellular]
- PtdIns(4,5)P2 [Airway smooth muscle cell:cytosol] -> 1,2-Diacyglycerol [Airway smooth muscle cell:cytosol]
- PtdIns(4,5)P2 [Airway smooth muscle cell:cytosol] -> IP3 [Airway smooth muscle cell:cytosol]
- PtdIns(4,5)P2 [Airway smooth muscle cell:cytosol] -> PtdIns(3,4,5)P3 [Airway smooth muscle cell:cytosol]
- Ca('2+) [Airway smooth muscle cell:endoplasmic reticulum] -> Ca('2+) [Airway smooth muscle cell:cytosol]
- RHOA [Airway smooth muscle cell:cytosol] -> ROCK1; ROCK2 [Airway smooth muscle cell:cytosol]
- ROCK1; ROCK2 [Airway smooth muscle cell:cytosol] -> MAP2K1; MAP2K2 [Airway smooth muscle cell:nucleus]
- PTGS1 [Airway smooth muscle cell:cytosol] -> Electron acceptor [Airway smooth muscle cell:cytosol]
- PTGS1 [Airway smooth muscle cell:cytosol] -> Prostaglandin G2 [Airway smooth muscle cell:cytosol]
- PTGS1 [Airway smooth muscle cell:cytosol] -> Prostaglandin H2 [Airway smooth muscle cell:cytosol]
- O(,2) [Airway smooth muscle cell:cytosol] -> Prostaglandin G2 [Airway smooth muscle cell:cytosol]
- Arachidonic acid [Airway smooth muscle cell:cytosol] -> Prostaglandin G2 [Airway smooth muscle cell:cytosol]
- Electron donor [Airway smooth muscle cell:cytosol] -> Electron acceptor [Airway smooth muscle cell:cytosol]
- Electron donor [Airway smooth muscle cell:cytosol] -> Prostaglandin H2 [Airway smooth muscle cell:cytosol]

Genes: IFNB1, IFNG, IL13, IL4, TNF, TGFB2, TGFB1, TGFB3, AGT, CSF2, LTBP1, ELANE, SERPINE1, PLAU, PLG, TPSAB1, TPSB2, TPSD1, TPSG1, HRH1, IFNAR1, IFNAR2, IFNGR1, IFNGR2, IL2RG, IL4R, IL13RA1, ABCC4, PTGER2, PTGER3, PTGER4, SLCO2A1, AGTR1, TGFBR1, TGFBR2, TGFBR3, TLR4, F2RL1, PRKCA, PPP3CA, PPP3CB, PPP3CC, PPP3R1, PPP3R2, CALM1, CALM2, CALM3, PLA2G4A, PLA2G4C, NOS3, NOS2, MAPK3, MAPK1, GNA11, GNAQ, GNG10, GNG13, GNG4, GNG2, GNGT1, GNG12, GNB3, GNG3, GNG5, GNB1, GNGT2, GNB5, GNB2, GNG7, GNB4, GNG11, GNG8, PLCB1, PLCB2, PLCB3, PLCB4, MAPK10, MAPK8, MAPK9, MAPK11, MAPK12, MAPK13, MAPK14, NFKBIB, NFKBIE, NFKBIA, ICAM1, CHUK, IKBKB, IL6, CXCL8, MAP2K1, MAP2K2, MMP9, VCAM1, RAF1, F3, MMP1, MMP13, MMP3, CD38, JAK1, TYK2, IRS1, PIK3R1, PIK3R2, IRS2, STAT2, PIK3CD, PRKCE, AKT1, AKT2, AKT3, ADCY1, ADCY2, ADCY3, ADCY4, ADCY5, ADCY6, ADCY7, ADCY8, ADCY9, PTGS1, PTGS2, PTGES, PRKAR1A, PRKAR1B, PRKAR2A, PRKAR2B, GNAI1, GNAI2, GNAO1, GNAI3, GNAZ, GNAS, PIK3CB, PIK3CG, PRKACA, PRKACB, PRKACG, EGR1, IRAK1, MYD88, ROCK1, ROCK2, RHOA, ITPR1, ITPR2, ITPR3, ATP2A2, NFATC1, FOS, ATF2, FOSB, JUN, FOSL1, JUND, FOSL2, JUNB, NFKB1, RELA, MIR133A1, MIR133A2, IRF1, STAT1, STAT6, CREB1